Ortholog: heparan sulfate 6-O-sulfotransferase HS6ST3
KEGG ortholog K08103
Symbol: HS6ST3
EC: 2.8.2.-

Pathways:
- Glycosaminoglycan biosynthesis - heparan sulfate / heparin (map00534)

Functional classification:
- KEGG Orthology (KO) > Brite Hierarchies > Protein families: metabolism > Glycosyltransferases
- Glycosyltransferases > Unclassified > Sulfotransferases

Genes in model organisms:
- Homo sapiens (human): HS6ST3
- Mus musculus (house mouse): Hs6st3
- Rattus norvegicus (rat): Hs6st3
- Danio rerio (zebrafish): hs6st3b, hs6st3a

References:
- Habuchi H et al. The occurrence of three isoforms of heparan sulfate 6-O-sulfotransferase having different specificities for hexuronic acid adjacent to the targeted N-sulfoglucosamine. J Biol Chem 275:2859-68 (2000) doi:10.1074/jbc.275.4.2859
